Mrps34 (MGI:MGI:1930188)
GO-CAM causal activity model. Organism: Mus musculus.

Other statements:
- Mrps34 (located in mitochondrion) [high throughput direct assay: PMID 18614015]